The Potential of Metabolic Imaging
The Potential of Metabolic Imaging. Valentina Di Gialleonardo, et al. Semin Nucl Med. ;46(1):28-39. PMC4686865, F2

[18F]FDG is a glucose analog with 18F-fluorine replacing the oxygen in the C-2 position. [18F]FDG is actively transported into the cytosol by the glucose transporters (GLUTs), which are overexpressed in pathological conditions such as cell transformation and inflammation. [18F]FDG can then be phosphorylated by hexokinase (HK) to form [18F]FDG-6-P, but cannot continue further the glycolytic pathway since the 18F substitution prevents the formation of [18F]Fructose-6-P by phosphoglucose isomerase (PGI). Specifically the scheme demonstrates the inability of the 18F substituted cis-Enediolate intermediate to form a ring closure and thus the phosphorylated furanose ring.
